# intrinsic cysteine-dependent pyridinium-3,5-bisthiocarboxylic acid mononucleotide synthase
EC 4.4.1.37
Class: Lyases > Carbon-sulfur lyases > Carbon-sulfur lyases (only sub-subclass identified to date)
Systematic name: [LarE]-S-[1-(5-O-phosphono-beta-D-ribofuranosyl)-5-(sulfanylcarbonyl)pyridin-1-ium-3-carbonyl]-L-cysteine pyridin-1-ium-3,5-dicarbothioate-mononucleotide-lyase (ATP-consuming)
Also called: LarE (ambiguous); P2CMN sulfurtransferase (ambiguous); pyridinium-3,5-biscarboxylic acid mononucleotide sulfurtransferase (ambiguous); P2TMN synthase (ambiguous); pyridinium-3,5-bisthiocarboxylic acid mononucleotide synthase (ambiguous)

Reaction
(1) [LarE]-L-cysteine + pyridin-1-ium-3,5-dicarboxylate mononucleotide + ATP = [LarE]-dehydroalanine + pyridin-1-ium-3-carboxylate-5-thiocarboxylate mononucleotide + AMP + diphosphate (overall reaction)
(1a) ATP + pyridin-1-ium-3,5-dicarboxylate mononucleotide = diphosphate + 5-carboxy-1-(5-O-phospho-beta-D-ribofuranosyl)pyridin-1-ium-3-carbonyl adenylate
(1b) 5-carboxy-1-(5-O-phospho-beta-D-ribofuranosyl)pyridin-1-ium-3-carbonyl adenylate + [LarE]-L-cysteine = AMP + [LarE]-S-[5-carboxy-1-(5-O-phosphono-beta-D-ribofuranosyl)pyridin-1-ium-3-carbonyl]-L-cysteine
(1c) [LarE]-S-[5-carboxy-1-(5-O-phosphono-beta-D-ribofuranosyl)pyridin-1-ium-3-carbonyl]-L-cysteine = [LarE]-dehydroalanine + pyridin-1-ium-3-carboxylate-5-thiocarboxylate mononucleotide
(2) [LarE]-L-cysteine + pyridin-1-ium-3-carboxylate-5-thiocarboxylate mononucleotide + ATP = [LarE]-dehydroalanine + pyridin-1-ium-3,5-bisthiocarboxylate mononucleotide + AMP + diphosphate (overall reaction)
(2a) ATP + pyridin-1-ium-3-carboxylate-5-thiocarboxylate mononucleotide = diphosphate + 1-(5-O-phospho-beta-D-ribofuranosyl)-5-(sulfanylcarbonyl)pyridin-1-ium-3-carbonyl adenylate
(2b) 1-(5-O-phospho-beta-D-ribofuranosyl)-5-(sulfanylcarbonyl)pyridin-1-ium-3-carbonyl adenylate + [LarE]-L-cysteine = AMP + [LarE]-S-[1-(5-O-phosphono-beta-D-ribofuranosyl)-5-(sulfanylcarbonyl)pyridin-1-ium-3-carbonyl]-L-cysteine
(2c) [LarE]-S-[1-(5-O-phosphono-beta-D-ribofuranosyl)-5-(sulfanylcarbonyl)pyridin-1-ium-3-carbonyl]-L-cysteine = [LarE]-dehydroalanine + pyridin-1-ium-3,5-bisthiocarboxylate mononucleotide

Reactions in KEGG
[Protein]-L-cysteine + Pyridinium-3,5-biscarboxylic acid mononucleotide + ATP <=> [Protein]-dehydroalanine + Pyridinium-3-carboxy-5-thiocarboxylic acid mononucleotide + AMP + Diphosphate (R12062)
ATP + Pyridinium-3,5-biscarboxylic acid mononucleotide <=> Diphosphate + 5-Carboxy-1-(5-O-phospho-beta-D-ribofuranosyl)pyridin-1-ium-3-carbonyl adenylate (R12059)
5-Carboxy-1-(5-O-phospho-beta-D-ribofuranosyl)pyridin-1-ium-3-carbonyl adenylate + [Protein]-L-cysteine <=> AMP + [Protein]-S-[5-carboxy-1-(5-O-phosphono-beta-D-ribofuranosyl)pyridin-1-ium-3-carbonyl]-L-cysteine (R12060)
[Protein]-S-[5-carboxy-1-(5-O-phosphono-beta-D-ribofuranosyl)pyridin-1-ium-3-carbonyl]-L-cysteine <=> [Protein]-dehydroalanine + Pyridinium-3-carboxy-5-thiocarboxylic acid mononucleotide (R12061)
[Protein]-L-cysteine + Pyridinium-3-carboxy-5-thiocarboxylic acid mononucleotide + ATP <=> [Protein]-dehydroalanine + Pyridinium-3,5-biscarboxylic acid mononucleotide + AMP + Diphosphate (R12066)
ATP + Pyridinium-3-carboxy-5-thiocarboxylic acid mononucleotide <=> Diphosphate + 1-(5-O-Phospho-beta-D-ribofuranosyl)-5-(sulfanylcarbonyl)pyridin-1-ium-3-carbonyl adenylate (R12063)
1-(5-O-Phospho-beta-D-ribofuranosyl)-5-(sulfanylcarbonyl)pyridin-1-ium-3-carbonyl adenylate + [Protein]-L-cysteine <=> AMP + [Protein]-S-[1-(5-O-phosphono-beta-D-ribofuranosyl)-5-(sulfanylcarbonyl)pyridin-1-ium-3-carbonyl]-L-cysteine (R12064)
[Protein]-S-[1-(5-O-phosphono-beta-D-ribofuranosyl)-5-(sulfanylcarbonyl)pyridin-1-ium-3-carbonyl]-L-cysteine <=> [Protein]-dehydroalanine + Pyridinium-3,5-bisthiocarboxylate mononucleotide (R12065)

Substrates
[LarE]-L-cysteine; pyridin-1-ium-3,5-dicarboxylate mononucleotide; ATP; 5-carboxy-1-(5-O-phospho-beta-D-ribofuranosyl)pyridin-1-ium-3-carbonyl adenylate; [LarE]-S-[5-carboxy-1-(5-O-phosphono-beta-D-ribofuranosyl)pyridin-1-ium-3-carbonyl]-L-cysteine; pyridin-1-ium-3-carboxylate-5-thiocarboxylate mononucleotide; 1-(5-O-phospho-beta-D-ribofuranosyl)-5-(sulfanylcarbonyl)pyridin-1-ium-3-carbonyl adenylate; [LarE]-S-[1-(5-O-phosphono-beta-D-ribofuranosyl)-5-(sulfanylcarbonyl)pyridin-1-ium-3-carbonyl]-L-cysteine

Products
[LarE]-dehydroalanine; pyridin-1-ium-3-carboxylate-5-thiocarboxylate mononucleotide; AMP; diphosphate; 5-carboxy-1-(5-O-phospho-beta-D-ribofuranosyl)pyridin-1-ium-3-carbonyl adenylate; [LarE]-S-[5-carboxy-1-(5-O-phosphono-beta-D-ribofuranosyl)pyridin-1-ium-3-carbonyl]-L-cysteine; pyridin-1-ium-3,5-bisthiocarboxylate mononucleotide; 1-(5-O-phospho-beta-D-ribofuranosyl)-5-(sulfanylcarbonyl)pyridin-1-ium-3-carbonyl adenylate; [LarE]-S-[1-(5-O-phosphono-beta-D-ribofuranosyl)-5-(sulfanylcarbonyl)pyridin-1-ium-3-carbonyl]-L-cysteine

Comment
This enzyme, found in Lactobacillus plantarum, is involved in the biosynthesis of a nickel-pincer cofactor. The process starts when one enzyme molecule adenylates pyridinium-3,5-dicarboxylate mononucleotide (P2CMN) and covalently binds the adenylated product to an intrinsic cysteine residue. Next, the enzyme cleaves the carbon-sulfur bond, liberating pyridinium-3-carboxylate-5-thiocarboxylate mononucleotide (PCTMN) and leaving a 2-aminoprop-2-enoate (dehydroalanine) residue attached to the protein. Since the cysteine residue is not regenerated in vivo, the enzyme is inactivated during the process. A second enzyme molecule then repeats the process with PCTMN, adenylating it and covalently binding it to the same cysteine residue, followed by liberation of pyridinium-3,5-bisthiocarboxylate mononucleotide (P2TMN) and the inactivation of the second enzyme molecule. cf. EC 4.4.1.45, extrinsic cysteine-dependent pyridinium-3,5-bisthiocarboxylic acid mononucleotide synthase.

Orthologs
cysteine-dependent pyridinium-3,5-bisthiocarboxylic acid mononucleotide synthase (larE, K06864)

History
EC 4.4.1.37 created 2018, modified 2025

References
Desguin B et al. Lactate racemase is a nickel-dependent enzyme activated by a widespread maturation system. Nat Commun 5:3615 (2014) PMID:24710389
Desguin B et al. Nickel-pincer cofactor biosynthesis involves LarB-catalyzed pyridinium carboxylation and LarE-dependent sacrificial sulfur insertion. Proc Natl Acad Sci U S A 113:5598-603 (2016) PMID:27114550
Fellner M et al. Structural insights into the catalytic mechanism of a sacrificial sulfur insertase of the N-type ATP pyrophosphatase family, LarE. Proc Natl Acad Sci U S A 114:9074-9079 (2017) PMID:28784764
